ITGAV-ITGB1-SPP1 complex
Homo sapiens, CORUM

Synonyms: integrin complex
Functions: protein binding; plasma membrane; cell adhesion
Purification: affinity chromatography technology
Reference: PMID 7532190

Subunits (3):
- ITGAV (integrin subunit alpha V): Integrin alpha-V
- ITGB1 (integrin subunit beta 1): Integrin beta-1
- SPP1 (secreted phosphoprotein 1): Osteopontin
